A compound

Properties
* Formula: C2H4O2
* Exact mass: 60.0211
* Mol weight: 60.05

Reactions
* this compound + NAD+ + H2O <=> Glycolate + NADH + H+ (R01333, EC 1.2.1.21)
* Hydroxypyruvate <=> this compound + CO2 (R01393, EC 4.1.1.40)
* Ethanolamine + H2O + Oxygen <=> this compound + Ammonia + Hydrogen peroxide (R01469, EC 1.4.3.8)
* Ethylene glycol + NAD+ <=> this compound + NADH + H+ (R01781, EC 1.1.1.77, 1.1.1.-)
* 2-Dehydro-3-deoxy-D-xylonate <=> Pyruvate + this compound (R01782, EC 4.1.2.28)
* 2-Dehydro-3-deoxy-L-arabinonate <=> Pyruvate + this compound (R01784, EC 4.1.2.18)
* L-Xylulose 1-phosphate <=> Glycerone phosphate + this compound (R01785, EC 4.1.2.19)
* 7,8-Dihydroneopterin <=> this compound + 6-(Hydroxymethyl)-7,8-dihydropterin (R03504, EC 4.1.2.25)
* this compound + 2-Oxobutanoate + Alanine <=> Pyridoxine (R05840)
* 7,8-Dihydroneopterin + Oxygen <=> 7,8-Dihydroxanthopterin + Formate + this compound (R11037, EC 1.13.11.81)
* 1-(3,4-Dimethoxyphenyl)-2-(2-methoxyphenoxy)propane-1,3-diol + Hydrogen peroxide <=> Veratraldehyde + o-Methoxyphenol + this compound + H2O (R11501, EC 1.11.1.14)
* 1-(4-Hydroxy-3-methoxyphenyl)-2-(2-methoxyphenoxy)propane-1,3-diol + Hydrogen peroxide <=> 4-Hydroxy-3-methoxy-benzaldehyde + o-Methoxyphenol + this compound + H2O (R11503, EC 1.11.1.16)
* D-Ribulose 1-phosphate <=> Glycerone phosphate + this compound (R12696, EC 4.1.2.17, 4.1.2.-)

Pathways
* Pentose and glucuronate interconversions (map00040)
* Glyoxylate and dicarboxylate metabolism (map00630)
* Vitamin B6 metabolism (map00750)
* Folate biosynthesis (map00790)
* Metabolic pathways (map01100)
* Microbial metabolism in diverse environments (map01120)

Name of this compound: Glycolaldehyde
KEGG compound C00266
Also called: Hydroxyacetaldehyde

Cross-references
* CAS: 141-46-8
* PubChem: 3564
* ChEBI: 17071
* KNApSAcK: C00007457
* PDB-CCD: DW3[PDBj]
* NIKKAJI: J2.537B
